OptFlux repository model iMH805_775: Xylose Metabolism
Organism: Saccharomyces cerevisiae
3 reactions.

1. xylose reductase, EC 1.1.1.21
   H+ + NADPH + D-Xylose <-> NADP+ + Xylitol  (cytoplasm)

2. xylitol dehydrogenase (D-xyulose-forming), EC 1.1.1.9
   NAD+ + Xylitol <-> H+ + NADH + D-Xylulose  (cytoplasm)

3. xylulokinase, EC 2.7.1.17
   ATP + D-Xylulose <-> ADP + H+ + D-Xylulose 5-phosphate  (cytoplasm)